Little elongation complex
Organism: Drosophila melanogaster
Complex Portal accession: CPX-2710

Regulates the initiation and elongation of RNA polymerase II (Pol II)-transcribed genes encoding small nuclear RNAs (snRNAs), potentially by decreasing transient pausing by Pol II along the transcribed regions by keeping the 3' OH of the nascent transcript properly aligned with the catalytic site of Pol II.

Gene Ontology: transcription elongation factor complex (GO:0008023); positive regulation of snRNA transcription by RNA polymerase II (GO:1905382)

Components:
Eaf (Ell-associated factor Eaf, UniProt Q7JRJ1)
Ice2 (Little elongation complex subunit 2, UniProt Q8SZZ8)
Su(Tpl) (RNA polymerase II elongation factor Ell, UniProt Q9VW51)
Ice1 (Little elongation complex subunit 1, UniProt Q9W1R4)

Evidence: biological system reconstruction evidence based on inference from background scientific knowledge used in manual assertion (ECO:0005547)
References: PMID 22195968, PMID 23932780